MNXR114248: fumarate:L-2,3-diaminopropanoate ligase (AMP-forming)

Reaction: diphosphate + N(3)-fumaroyl-(S)-2,3-diaminopropanoate + AMP = ATP + fumarate + (S)-2,3-diaminopropanoate
Mass and charge balanced.
Compounds:
- diphosphate (MNXM11; chebi:33019), HO7P2, charge -3, SMILES [H]OP(=O)([O-])OP(=O)([O-])[O-]
- N(3)-fumaroyl-(S)-2,3-diaminopropanoate (MNXM64057; chebi:84330), C7H9N2O5, charge -1, SMILES [NH3+][C@@H](CNC(=O)/C=C/C(=O)[O-])C(=O)[O-]
- AMP (MNXM728294; chebi:456215), C10H12N5O7P, charge -2, SMILES NC1=NC=NC2=C1N=CN2[C@@H]1O[C@H](COP(=O)([O-])[O-])[C@@H](O)[C@H]1O
- ATP (MNXM3; chebi:30616), C10H12N5O13P3, charge -4, SMILES NC1=NC=NC2=C1N=CN2[C@@H]1O[C@H](COP(=O)([O-])OP(=O)([O-])OP(=O)([O-])[O-])[C@@H](O)[C@H]1O
- fumarate (MNXM737340; chebi:29806), C4H2O4, charge -2, SMILES O=C([O-])/C=C/C(=O)[O-]
- (S)-2,3-diaminopropanoate (MNXM741396; chebi:57721), C3H8N2O2, charge 0, SMILES N[C@@H](C[NH3+])C(=O)[O-]
EC numbers: 6.3.2.46 (fumarate--(S)-2,3-diaminopropanoate ligase)

The same reaction in each source database:
- KEGG R10940 (fumarate:L-2,3-diaminopropanoate ligase (AMP-forming)): ATP + Fumarate + L-2,3-Diaminopropanoate <=> AMP + Diphosphate + N3-Fumaroyl-L-2,3-diaminopropanoate
- MetaCyc RXN-16290: ATP + fumarate + L-2,3-diaminopropanoate => AMP + diphosphate + N-3-fumaroyl-L-2,3-diaminopropanoate + H+
- Rhea 44340: (S)-2,3-diaminopropanoate + fumarate + ATP = N(3)-fumaroyl-(S)-2,3-diaminopropanoate + AMP + diphosphate
- ModelSEED rxn46045: ATP + Fumarate + L-2,3-Diaminopropionate = PPi + AMP + H+ + N3-fumaramoyl-L-2,3-diaminopropanoate
